DDT
Doryteuthis pealeii, Comparative Toxicogenomics Database, MeSH D003634

Effects on cell and tissue processes:
- DDT results in increased positive regulation of voltage-gated sodium channel activity, in Axons (PMID 27567732)
